MNXR201380: reaction in the MetaNetX namespace

Reaction: 2 S-adenosyl-L-homocysteine + clavatol + 3 CO2 + A + 4 CoA + H2O = acetyl-CoA + AH2 + 3 malonyl-CoA + 2 S-adenosyl-L-methionine
Not balanced or not checked.
Compounds:
- S-adenosyl-L-homocysteine (MNXM1102167; chebi:57856), C14H20N6O5S, charge 0, SMILES NC1=NC=NC2=C1N=CN2[C@@H]1O[C@H](CSCC[C@H]([NH3+])C(=O)[O-])[C@@H](O)[C@H]1O
- clavatol (MNXM1376292; chebi:188925), C10H12O3, charge 0, SMILES CC(=O)C1=CC(C)=C(O)C(C)=C1O
- CO2 (MNXM13; chebi:16526), CO2, charge 0, SMILES O=C=O
- A (MNXM35; chebi:13193), H4*, charge 0, SMILES [H][*]([H])([H])[H]
- CoA (MNXM727276; chebi:57287), C21H32N7O16P3S, charge -4, SMILES CC(C)(COP(=O)([O-])OP(=O)([O-])OC[C@H]1O[C@@H](N2C=NC3=C2N=CN=C3N)[C@H](O)[C@@H]1OP(=O)([O-])[O-])[C@@H](O)C(=O)NCCC(=O)NCCS
- H2O (WATER; mnx:WATER), H2O, charge 0, SMILES [H]O[H]
- acetyl-CoA (MNXM1104266; chebi:57288), C23H34N7O17P3S, charge -4, SMILES CC(=O)SCCNC(=O)CCNC(=O)[C@H](O)C(C)(C)COP(=O)([O-])OP(=O)([O-])OC[C@H]1O[C@@H](N2C=NC3=C2N=CN=C3N)[C@H](O)[C@@H]1OP(=O)([O-])[O-]
- AH2 (MNXM1105763; chebi:17499), H4*, charge 0, SMILES [H][*]([H])([H])[H]
- malonyl-CoA (MNXM1106093; chebi:57384), C24H33N7O19P3S, charge -5, SMILES CC(C)(COP(=O)([O-])OP(=O)([O-])OC[C@H]1O[C@@H](N2C=NC3=C2N=CN=C3N)[C@H](O)[C@@H]1OP(=O)([O-])[O-])[C@@H](O)C(=O)NCCC(=O)NCCSC(=O)CC(=O)[O-]
- S-adenosyl-L-methionine (MNXM1363767; chebi:59789), C15H23N6O5S, charge 1, SMILES C[S+](CC[C@H]([NH3+])C(=O)[O-])C[C@H]1O[C@@H](N2C=NC3=C2N=CN=C3N)[C@H](O)[C@@H]1O

The same reaction in each source database:
- Rhea 70075: 3 malonyl-CoA + acetyl-CoA + AH2 + 2 S-adenosyl-L-methionine + H(+) = clavatol + A + 2 S-adenosyl-L-homocysteine + 3 CO2 + 4 CoA + H2O
